Osteoblast Differentiation and Signaling: Established Concepts and Emerging Topics
Osteoblast Differentiation and Signaling: Established Concepts and Emerging Topics. Marco Ponzetti, et al. Int J Mol Sci. 2021 Jul;22(13):6651. PMC8268587, F1

Conventional osteogenic differentiation pathways. Cartoon showing the two classical osteogenic differentiation pathways of MSCs/preosteoblasts, i.e., the bone morphogenic pathway and the Wnt/β-catenin pathway. BMPRs—BMP receptors; BAMBI—BMP and activin membrane-bound inhibitor homolog; CRIM1—cysteine-rich motor neuron 1 protein; SMAD—small mothers against decapentaplegic; DKK1—Dickkopf-related protein 1; sFRP2—secreted frizzled-related protein 2; Kremen—Kringle domain-containing transmembrane protein; LRP—Low Density Lipoprotein Receptor-Related Protein; GSK—glycogen synthase kinase; CKIα—casein kinase Iα; APC—adenomatous polyposis coli; TCF/LEF—T-cell factor/lymphoid enhancer-binding factor. Created with biorender.com.

Candidate Homo sapiens genes, from OCR of the figure and alias matching: SMAD4, SMAD5, SMAD1, BAMBI, SMAD6, DKK1, CRIM1, LRP6, LRP5, SFRP2, CTNNB1, APC, KREMEN2
Candidate Mus musculus genes, from OCR of the figure and alias matching: Smad4, Smad5, Smad1, Bambi, Smad6, soo, Dkk1, Crim1, Lrp6, Lrp5, Sfrp2, Ctnnb1, Apc, Kremen2
